Bax: innate immunity interactions
Curated in InnateDB. Organism: Mus musculus.

Bax physically interacts with Bcl2l11 (physical interaction). coimmunoprecipitation, B cell, B-lymphoma cell line, PMID 17007835
Bax physically interacts with Stat6 (physical interaction; Bax dna). chromatin immunoprecipitation assays, mast cell, bone marrow, PMID 12244176
Eed interacts with Bax (physical association). coimmunoprecipitation, stem cell, embryo, PMID 24457600; affinity chromatography technology, PMID 24457600
Ep300 interacts with Bax (physical association; Bax dna). chromatin immunoprecipitation assay, fibroblast, embryonic fibroblast cell line, PMID 25603536
MCL1 interacts with Bax (physical association). coimmunoprecipitation, myelocytic leukemia cell line, PMID 14766748
Trp53 interacts with Bax (physical association; Bax dna). unspecified method, PMID 11932750; chromatin immunoprecipitation assay, fibroblast, embryonic fibroblast cell line, PMID 21710255; chromatin immunoprecipitation assay, fibroblast, embryonic fibroblast cell line, PMID 25603536
Trp53 interacts with Bax (physical association; Trp53 dna, Bax dna). unspecified method, PMID 11932750; chromatin immunoprecipitation assay, fibroblast, embryonic fibroblast cell line, PMID 21710255; chromatin immunoprecipitation assay, fibroblast, embryonic fibroblast cell line, PMID 25603536